NRG1 (neuregulin 1)
Homo sapiens, CollecTRI

Content: signed transcription factor to target gene interactions collected from curated and text-mined resources

Targets with no sign in the literature, counted as activated by default (37):
- ERBB3 (erb-b2 receptor tyrosine kinase 3): ExTRI; PMID 10768865, 23365119
- RBBP8 (RB binding protein 8, endonuclease): ExTRI; PMID 15189998
- CCND3 (cyclin D3): ExTRI; PMID 14730697
- PIK3R1 (phosphoinositide-3-kinase regulatory subunit 1): ExTRI; PMID 10473632
- PIK3C3 (phosphatidylinositol 3-kinase catalytic subunit type 3): ExTRI; PMID 11104760
- LGALS1 (galectin 1): ExTRI; PMID 24025681
- ATP2C1 (ATPase secretory pathway Ca2+ transporting 1): ExTRI; PMID 23933635
- CTBP1 (C-terminal binding protein 1): ExTRI; PMID 23365119
- MAPK1 (mitogen-activated protein kinase 1): ExTRI; PMID 23365119
- TEC (tec protein tyrosine kinase): ExTRI; PMID 15485921
- EGFR (epidermal growth factor receptor): ExTRI; PMID 12569369
- EGF (epidermal growth factor): ExTRI; PMID 10473632
- PAK1 (p21 (RAC1) activated kinase 1): ExTRI; PMID 18283314
- SMARCA4 (SWI/SNF related BAF chromatin remodeling complex subunit ATPase 4): ExTRI; PMID 22757963, 23966855
- CD44 (CD44 molecule (IN blood group)): ExTRI; PMID 11404322
- HSP90B2P (heat shock protein 90 beta family member 2, pseudogene): ExTRI; PMID 16007186
- CHD7 (chromodomain helicase DNA binding protein 7): ExTRI; PMID 15485921
- VEGFC (vascular endothelial growth factor C): ExTRI; PMID 12471041
- ERBB2 (erb-b2 receptor tyrosine kinase 2): ExTRI; PMID 10768865, 12082616, 12374700, 12471041, 8651595
- GHRHR (growth hormone releasing hormone receptor): ExTRI; PMID 17521572
- EGR3 (early growth response 3): ExTRI; PMID 23318675
- SELE (selectin E): ExTRI; PMID 10667576
- UTRN (utrophin): ExTRI; PMID 10077665, 10359616, 11755781
- MMP9 (matrix metallopeptidase 9): ExTRI; PMID 23378579
- CHRNE (cholinergic receptor nicotinic epsilon subunit): ExTRI; PMID 10077665, 9099674
- NGF (nerve growth factor): ExTRI; PMID 9933612
- ADH4 (alcohol dehydrogenase 4 (class II), pi polypeptide): ExTRI; PMID 18806212
- EMD (emerin): ExTRI; PMID 15485921
- CHMP4B (charged multivesicular body protein 4B): ExTRI; PMID 18806212
- PA2G4 (proliferation-associated 2G4): ExTRI; PMID 15073182, 18283314
- NRG1 (neuregulin 1): ExTRI; PMID 15314176, 15814841
- HGF (hepatocyte growth factor): ExTRI; PMID 11454708
- NOTCH1 (notch receptor 1): ExTRI; PMID 22249266
- KDR (kinase insert domain receptor): ExTRI; PMID 8651595
- CSN2 (casein beta): ExTRI; PMID 15534001
- PXN (paxillin): ExTRI; PMID 10383144
- MTA1 (metastasis associated 1): ExTRI; PMID 17922035
